A biochemical reaction

Equation
Phytic acid + H2O <=> myo-Inositol pentakisphosphate + Orthophosphate

Substrate-product pairs
* Phytic acid / myo-Inositol pentakisphosphate (RC00078)

The reaction described above: myo-inositol-hexakisphosphate 5-phosphohydrolase
KEGG reaction R07584
